A compound

## Properties
- Formula: C6H8NO5R

## Reactions
- this compound + H2O <=> Carboxylate + D-Glutamate (R01581, EC 3.5.1.82)

Name of this compound: N-Acyl-D-glutamate
KEGG compound C06379

## Comment
- Generic compound in reaction hierarchy

## Cross-references
- PubChem: 8615
- ChEBI: 17503 49085
